EC 2.3.3.12: 3-propylmalate synthase (BRENDA)
Reaction: pentanoyl-CoA + H2O + glyoxylate = 3-Propylmalate + CoA
Class: Transferases > Acyltransferases > Acyl groups converted into alkyl groups on transfer
Synonyms: 3-(n-propyl)-malate synthase, 3-propylmalate glyoxylate-lyase (CoA-pentanoylating), beta-n-propylmalate synthase, EC 4.1.3.11, n-propylmalate synthase, n-propylmalate synthetase, synthase, 3-propylmalate
KEGG pathways: Glyoxylate and dicarboxylate metabolism

Wegener, W.S.; Reeves, H.C.; Rabin, R.; Ajl, S.J. A radioactive assay for malate synthase and other glyoxylate condensing enzymes (1969), Methods Enzymol., 13, 362-365.
Organisms: Escherichia coli, Escherichia coli E-26
Substrates and products: pentanoyl-CoA + glyoxylate + H2O -> 3-propylmalate + CoA (i.e. valeroyl-CoA) [Escherichia coli, Escherichia coli E-26]

Imai, K.; Reeves, H.C.; Ajl, S.J. n-Propylmalate synthetase (1963), J. Biol. Chem., 238, 3193-3198.
Organisms: Escherichia coli, Escherichia coli E 26
Substrates and products: pentanoyl-CoA + glyoxylate + H2O -> 3-propylmalate + CoA (i.e. valeroyl-CoA) [Escherichia coli, Escherichia coli E 26]
Metals and ions: Mg2+ (accelerates, optimal concentration: 0.0032 mM) [Escherichia coli]
Inhibitors (-): glycolaldehyde [Escherichia coli]; glycolate [Escherichia coli]; Glyoxal [Escherichia coli]
Specific activity: 4.8 µmol/min/mg [Escherichia coli]
Source tissue: culture condition:pentanoate-grown cell [Escherichia coli]
pH optimum: 8.5 [Escherichia coli]
pH range: 7-9 (pH 7: about 60% of maximal activity, inactive at pH 9.5) [Escherichia coli]
Purification: partial [Escherichia coli]

Wegener, W.S.; Furmanski, P.; Ajl, S.J. Selection of mutants constitutive for several glyoxylate condensing enzymes during growth on valeric acid (1967), Biochim. Biophys. Acta, 144, 34-50.
Organisms: Escherichia coli
Natural substrates and products: evidence is present that pentanoate does not act to induce or depress enzyme formation, but rather acts to select a mutant population which is constitutive for the formation of the enzyme
Substrates and products: pentanoyl-CoA + glyoxylate + H2O -> 3-propylmalate + CoA (i.e. valeroyl-CoA)
Source tissue: culture condition:acetate-grown cell (low activity); culture condition:butyrate-grown cell (low activity); culture condition:pentanoate-grown cell; culture condition:propionate-grown cell (low activity)